Validated nuclear estrogen receptor beta network

Organism: Homo sapiens
Source: NCI-Nature Pathway Interaction Database erb_genomic_pathway

Steps (the source gives no order; links and order are inferred where one step's product is used by another):

Reaction 1: Complex assembly
2 ER beta (ESR2) + E2 → E2/ERB (dimer) {active}
Takes place in: nucleus
Where:
  E2/ERB (dimer) {active} = complex of E2, 2 ER beta (ESR2)
Evidence (PubMed): 9048584, 9973260
Next: step 4, step 5, step 2, step 3, step 6, step 7, step 8

Reaction 2: Complex assembly
E2/ERB (dimer) {active} [nucleus] + DP97 (DDX54) → E2/ERB (dimer)/DP97 {active} [nucleus]
Where:
  E2/ERB (dimer)/DP97 {active} = complex of DP97 (DDX54), E2, 2 ER beta (ESR2) {inactive}
Evidence (PubMed): 12466272
Next: step 3

Reaction 3: Gene expression
Product: C3
Positive regulators: E2/ERB (dimer) {active} [nucleus]
Inhibitors (-): E2/ERB (dimer)/DP97 {active} [nucleus]
Evidence (PubMed): 12466272

Reaction 4: Complex assembly
E2/ERB (dimer) {active} [nucleus] + NEDD8/UBC12/UBA3 → E2/ERB (dimer)/NEDD8/UBC12/UBA3 {active} [nucleus]
Where:
  NEDD8/UBC12/UBA3 = complex of UBA3, UBC12 (UBE2M), NEDD8
  E2/ERB (dimer)/NEDD8/UBC12/UBA3 {active} = complex of UBA3, E2, UBC12 (UBE2M), NEDD8, 2 ER beta (ESR2) {inactive}
Evidence (PubMed): 11818503

Reaction 5: Complex assembly
E2/ERB (dimer) {active} + DAX-1 (NR0B1) → E2/ERB (dimer)/DAX-1 {active}
Takes place in: nucleus
Where:
  E2/ERB (dimer)/DAX-1 {active} = complex of E2, 2 ER beta (ESR2) {inactive}, DAX-1 (NR0B1)
Evidence (PubMed): 11053406

Reaction 6: Complex assembly
Src-1 (NCOA1) + E2/ERB (dimer) {active} [nucleus] → E2/ERB (dimer)/Src-1 {active} [nucleus]
Where:
  E2/ERB (dimer)/Src-1 {active} = complex of E2, 2 ER beta (ESR2), Src-1 (NCOA1)
Evidence (PubMed): 11795381

Reaction 7: Complex assembly
TIF2 (NCOA2) + E2/ERB (dimer) {active} [nucleus] → E2/ERB (dimer)/TIF2 {active} [nucleus]
Where:
  E2/ERB (dimer)/TIF2 {active} = complex of E2, 2 ER beta (ESR2), TIF2 (NCOA2)
Evidence (PubMed): 11795381

Reaction 8: Complex assembly
AIB1 (NCOA3) + E2/ERB (dimer) {active} [nucleus] → E2/ERB (dimer)/AIB1 {active} [nucleus]
Where:
  E2/ERB (dimer)/AIB1 {active} = complex of E2, AIB1 (NCOA3), 2 ER beta (ESR2)
Evidence (PubMed): 11795381

Reaction 9: Complex assembly
INI1/BRG1/BAF57 + GIOT-4 (ZNF14) + ER beta (ESR2) [nucleus] → INI1/BRG1/BAF57/ER beta/GIOT-4
Where:
  INI1/BRG1/BAF57 = complex of BAF57 (SMARCE1), BRG1 (SMARCA4), BAF47 (SMARCB1)
  INI1/BRG1/BAF57/ER beta/GIOT-4 = complex of BAF57 (SMARCE1), BRG1 (SMARCA4), GIOT-4 (ZNF14), ER beta (ESR2), BAF47 (SMARCB1)
Evidence (PubMed): 18981223

Reaction 10: Complex assembly
ER beta (ESR2) + NR0B2 → ERB/NR0B2
Takes place in: nucleus
Where:
  ERB/NR0B2 = complex of NR0B2, ER beta (ESR2) {inactive}
Evidence (PubMed): 10648597

Members (15): C3, DDX54, ESR2, NCOA1, NCOA2, NCOA3, NEDD8, NR0B1, NR0B2, SMARCA4, SMARCB1, SMARCE1, UBA3, UBE2M, ZNF14